Organism: Oceanobacillus iheyensis (strain DSM 14371 / CIP 107618 / JCM 11309 / KCTC 3954 / HTE831)

Member: Phosphatidylglycerol--prolipoprotein diacylglyceryl transferase, gene lgt (OB2481), UniProt Q8CX97, EC 2.5.1.145
  L-cysteinyl-[prolipoprotein] + a 1,2-diacyl-sn-glycero-3-phospho-(1'-sn-glycerol) = an S-1,2-diacyl-sn-glyceryl-L-cysteinyl-[prolipoprotein] + sn-glycerol 1-phosphate + H(+) [RHEA:56712]
  Location: Cell membrane; Multi-pass membrane protein
  Function: Catalyzes the transfer of the diacylglyceryl group from phosphatidylglycerol to the sulfhydryl group of the N-terminal cysteine of a prolipoprotein, the first step in the formation of mature lipoproteins.
  Evidence for the pathway: by sequence model

Pathway: lipoprotein biosynthesis (diacylglyceryl transfer) (protein modification) in Oceanobacillus iheyensis (strain DSM 14371 / CIP 107618 / JCM 11309 / KCTC 3954 / HTE831).
